One subsystem of OptFlux repository model iCce806, a genome-scale metabolic model of an organism that the file does not name: 8 reactions and 3 genes.

1. Erythrose 4 phosphate dehydrogenase
   D Erythrose 4 phosphate + H2O + NAD+ <=> 4 Phospho D erythronate + 2 H+ + Nicotinamide adenine dinucleotide reduced  (cytosol)

2. Erythronate 4 phosphate 4per dehydrogenase
   4 Phospho D erythronate + NAD+ <=> H+ + Nicotinamide adenine dinucleotide reduced + 2 Oxo 3 hydroxy 4 phosphobutanoate  (cytosol)

3. O Phospho 4 hydroxy L threonine 2 oxoglutarate aminotransferase, EC 2.6.1.52
   L Glutamate + 2 Oxo 3 hydroxy 4 phosphobutanoate <=> 2 Oxoglutarate + O Phospho 4 hydroxy L threonine  (cytosol)

4. NAD dependent threonine 4 phosphate dehydrogenase, EC 1.1.1.262
   NAD+ + O Phospho 4 hydroxy L threonine => 2 Amino 3 oxo 4 phosphonooxybutyrate + H+ + Nicotinamide adenine dinucleotide reduced  (cytosol)
   Genes: cce_2789

5. 2 amino 3 oxo 4 phosphonoxybutyrate decarboxylation
   2 Amino 3 oxo 4 phosphonooxybutyrate <=> 3 Amino 2 oxopropyl phosphate + CO2  (cytosol)

6. pyridoxine 5 phosphate synthase
   3 Amino 2 oxopropyl phosphate + 1 deoxy D xylulose 5 phosphate <=> 2 H2O + Pyridoxine 5 phosphate + Phosphate  (cytosol)
   Genes: cce_3300

7. pyridoxine 5 phosphate oxidase, EC 1.4.3.5
   O2 + Pyridoxine 5 phosphate <=> Hydrogen peroxide + H+ + Pyridoxal 5 phosphate  (cytosol)
   Genes: cce_0797

8. pyridoxamine phosphate oxidase, EC 1.4.3.5
   H2O + O2 + Pyridoxamine 5 phosphate => Hydrogen peroxide + Ammonium + Pyridoxal 5 phosphate  (cytosol)
   Genes: cce_0797

Subsystem: Vitamin B6 Metabolism